lactose = epilactose
Rhea reaction RHEA:84431

Left side:
- lactose: CHEBI:17716; formula C12H22O11, charge 0; SMILES OC[C@H]1O[C@@H](O[C@H]2[C@H](O)[C@@H](O)C(O)O[C@@H]2CO)[C@H](O)[C@@H](O)[C@H]1O
Right side:
- epilactose [β-D-Gal-(1→4)-D-Man]: CHEBI:59563; formula C12H22O11, charge 0; SMILES OC[C@H]1O[C@@H](O[C@H]2[C@H](O)[C@H](O)C(O)O[C@@H]2CO)[C@H](O)[C@@H](O)[C@H]1O
Reaction SMILES (left to right): OC[C@H]1O[C@@H](O[C@H]2[C@H](O)[C@@H](O)C(O)O[C@@H]2CO)[C@H](O)[C@@H](O)[C@H]1O>>OC[C@H]1O[C@@H](O[C@H]2[C@H](O)[C@H](O)C(O)O[C@@H]2CO)[C@H](O)[C@@H](O)[C@H]1O
Status: approved, chemically balanced.
Cross-references: MetaCyc RXN-15709

Enzymes curated in Swiss-Prot (5 proteins, 5 organisms):
- Bacteroides fragilis (strain ATCC 25285 / DSM 2151 / CCUG 4856 / JCM 11019 / LMG 10263 / NCTC 9343 / Onslow / VPI 2553 / EN-2): bfce, Cellobiose 2-epimerase (Q5LH66; experimental; PMID:19202279, PMID:21539815)
- Dictyoglomus turgidum (strain DSM 6724 / Z-1310): Dtur_0652, Cellobiose 2-epimerase (B8DZK4; experimental; PMID:22782272)
- Eubacterium cellulosolvens: ce13, Cellobiose 2-epimerase (B3XZI5; experimental; PMID:18710396)
- Hominimerdicola alba (Ruminococcus albus): ce-ne1, Cellobiose 2-epimerase (P0DKY4; experimental; PMID:18392616)
- Rhodothermus marinus (Rhodothermus obamensis): ce, Cellobiose 2-epimerase (F8WRK9; experimental; PMID:22056431)

Literature: PMID:40138832, PMID:18392616
